S-adenosyl-L-methionine biosynthesis in Vitis vinifera (Grape)

Class: Amino-acid biosynthesis

Sub-pathway: S-adenosyl-L-methionine from L-methionine
Step 1 of 1: S-adenosylmethionine synthase 1, gene METK1 (VIT_06s0061g00500), UniProt A7PQS0, EC 2.5.1.6
  L-methionine + ATP + H2O = S-adenosyl-L-methionine + phosphate + diphosphate [RHEA:21080]
  Cofactors: Mn(2+), Mg(2+), Co(2+), K(+)
  Location: Cytoplasm
  Evidence for the pathway: by similarity
Step 1 of 1: S-adenosylmethionine synthase 2, gene METK2 (VIT_05s0020g00670), UniProt A7NVX9, EC 2.5.1.6
  L-methionine + ATP + H2O = S-adenosyl-L-methionine + phosphate + diphosphate [RHEA:21080]
  Cofactors: Mn(2+), Mg(2+), Co(2+), K(+)
  Location: Cytoplasm
  Function: Catalyzes the formation of S-adenosylmethionine from methionine and ATP. The reaction comprises two steps that are both catalyzed by the same enzyme: formation of S-adenosylmethionine (AdoMet) and triphosphate, and subsequent hydrolysis of the triphosphate.
  Evidence for the pathway: by similarity
Step 1 of 1: S-adenosylmethionine synthase 3, gene METK3, UniProt A7QJG1, EC 2.5.1.6
  L-methionine + ATP + H2O = S-adenosyl-L-methionine + phosphate + diphosphate [RHEA:21080]
  Cofactors: Mn(2+), Mg(2+), Co(2+), K(+)
  Location: Cytoplasm
  Function: Catalyzes the formation of S-adenosylmethionine from methionine and ATP. The reaction comprises two steps that are both catalyzed by the same enzyme: formation of S-adenosylmethionine (AdoMet) and triphosphate, and subsequent hydrolysis of the triphosphate.
  Evidence for the pathway: by similarity
Step 1 of 1: S-adenosylmethionine synthase 4, gene METK4, UniProt A7PRJ6, EC 2.5.1.6
  L-methionine + ATP + H2O = S-adenosyl-L-methionine + phosphate + diphosphate [RHEA:21080]
  Cofactors: Mn(2+), Mg(2+), Co(2+), K(+)
  Location: Cytoplasm
  Evidence for the pathway: by similarity
Step 1 of 1: S-adenosylmethionine synthase 5, gene METK5, UniProt A7Q0V4, EC 2.5.1.6
  L-methionine + ATP + H2O = S-adenosyl-L-methionine + phosphate + diphosphate [RHEA:21080]
  Cofactors: Mn(2+), Mg(2+), Co(2+), K(+)
  Location: Cytoplasm
  Function: Catalyzes the formation of S-adenosylmethionine from methionine and ATP. The reaction comprises two steps that are both catalyzed by the same enzyme: formation of S-adenosylmethionine (AdoMet) and triphosphate, and subsequent hydrolysis of the triphosphate.
  Evidence for the pathway: by similarity
